# PROC
Organism: Homo sapiens
Protein name: Vitamin K-dependent protein C

Receptors in cell-cell communication lists:
- PROCR (Endothelial protein C receptor): listed by Baccin 2019 (via LIANA), CellChatDB v2, CellPhoneDB v5, CellTalkDB, Cellinker (via LIANA), ConnectomeDB2025, HPMR (via LIANA), LIANA consensus, LRdb, NicheNet v1, NicheNet v2, OmniPath ligrecextra, Ramilowski 2015, connectomeDB2020, iTALK; PROC signalling; secreted signaling; ligand-receptor; secreted ligand; literature supported; stimulation; PMID 11099506, 7929370, 10681521, 23454357, 16189514, 12034704
- THBD (Thrombomodulin): listed by Baccin 2019 (via LIANA), CellTalkDB, Cellinker (via LIANA), LIANA consensus, LRdb, NicheNet v1, NicheNet v2, OmniPath ligrecextra, Ramilowski 2015, connectomeDB2020, iTALK; secreted ligand; literature supported; predicted; stimulation; PMID 11106601, 12588872
- ITGAM (Integrin alpha-M): listed by CellTalkDB, LIANA consensus, LRdb, NicheNet v2, OmniPath ligrecextra, Ramilowski 2015, iTALK; putative; PMID 28408624
- ITGB2 (Integrin beta-2): listed by CellTalkDB, LRdb, NicheNet v2, OmniPath ligrecextra, Ramilowski 2015, iTALK; putative; PMID 28408624
- TEK (Angiopoietin-1 receptor): listed by ConnectomeDB2025, LIANA consensus, NicheNet v2, connectomeDB2020; secreted ligand; PMID 28005151
- F2R (Proteinase-activated receptor 1): listed by NicheNet v1, Pavlicev 2017; predicted
- F5 (Coagulation factor V): listed by NicheNet v2
- F7 (Coagulation factor VII): listed by NicheNet v2
- F8 (Coagulation factor VIII): listed by NicheNet v2
- KIT (Mast/stem cell growth factor receptor Kit): listed by NicheNet v1; predicted
- PROCR+F2R: listed by CellChatDB v2; PROCR signalling; secreted signaling; PMID 29217770
- PROCR+HSP90AA1: listed by CellChatDB v2; PROCR signalling; secreted signaling; PMID 35320720